pantothenate kinase (Pantothenate kinase, coaA, UniProt P0A6I3)

Organism: Escherichia coli K-12
EC: 2.7.1.33
Copies in the complex: 2

Reactions catalysed:
Pantothenic acid + Adenosine triphosphate => Adenosine diphosphate + Hydrogen Ion + D-4'-Phosphopantothenate

Function:
Involved in pantothenate kinase activity. ATP + (R)-pantothenate = ADP + (R)-4'- phosphopantothenate.